# FAM187A
Organism: Homo sapiens
Identifier: A6NFU0
Protein name: Ig-like V-type domain-containing protein FAM187A

Regulation collected from pathway and interaction resources:
1. CNTN5 (Contactin-5) acts on FAM187A [Cellinker, Wojtowicz2020; PMID 32822567]

Intercellular roles and location: adhesion, cell adhesion, plasma membrane, plasma membrane transmembrane, transmembrane, transmembrane predicted